EC 2.7.7.92: 3-deoxy-D-glycero-D-galacto-nononate cytidylyltransferase

Reaction catalysed:
- 3-deoxy-D-glycero-beta-D-galacto-non-2-ulopyranosonate + CTP = CMP-beta-3-deoxy-D-glycero-beta-D-galacto-non-2-ulopyranosonate + diphosphate
Comments:
- The enzyme is part of the biosynthesis pathway of the sialic acid 3-deoxy-D-glycero-beta-D-galacto-non-2-ulopyranosonate (Kdn).
- Kdn is abundant in extracellular glycoconjugates of lower vertebrates such as fish and amphibians, but is also found in the capsular polysaccharides of bacteria that belong to the Bacteroides genus.
Class: Transferases (EC 2.-.-.-) > Transferring phosphorus-containing groups (EC 2.7.-.-) > Nucleotidyltransferases (EC 2.7.7.-)
Rhea reactions: 3-deoxy-D-glycero-beta-D-galacto-non-2-ulopyranosonate + CTP = CMP-beta-3-deoxy-D-glycero-beta-D-galacto-non-2-ulopyranosonate + diphosphate (RHEA:49220)
